Organism: Escherichia coli K-12 MG1655
EC: 2.1.1.298
Location: Cytoplasmic
General function: Involved in nucleic acid binding
Specific function: S-adenosyl-L-methionine + DNA adenine = S- adenosyl-L-homocysteine + DNA 6-methylaminopurine

## Reactions
S-Adenosylmethionine + DNA adenine <=> S-Adenosylhomocysteine + DNA 6-methylaminopurine
S-Adenosylmethionine + a [protein]-L-glutamine => Hydrogen ion + S-Adenosylhomocysteine + a [protein]-N5-methyl-L-glutamine

## Metabolites
Hydrogen ion; S-Adenosylhomocysteine; S-Adenosylmethionine

## Gene Ontology
Component: cell part; intracellular
Function: binding; catalytic activity; methyltransferase activity; nucleic acid binding; protein methyltransferase activity; S-adenosylmethionine-dependent methyltransferase activity; site-specific DNA-methyltransferase (adenine-specific) activity; transferase activity; transferase activity, transferring one-carbon groups
Process: cellular macromolecule metabolic process; cellular metabolic process; DNA alkylation; DNA metabolic process; DNA methylation; DNA modification; macromolecule metabolic process; macromolecule modification; metabolic process; methylation; one-carbon metabolic process; post-translational protein modification; protein amino acid alkylation; protein amino acid methylation; protein modification process

## References
PMID 9278503, PMID 7984428, PMID 2182772, PMID 16738553, PMID 2969724, PMID 9205837

Protein: Uncharacterized adenine-specific methylase yfcB (yfcB, b2330, UniProt P39199)